MNXR95096: 6-glutamyl-DHF transport, lysosomal

Reaction: Haxglutamyl folate (DHF) (MNXM3615) [side 1] = Haxglutamyl folate (DHF) (MNXM3615) [side 2]
Mass and charge balanced. Transport between compartments.
Compounds:
- Haxglutamyl folate (DHF) (MNXM3615; biggM:6dhf), C44H49N12O21, charge -7, SMILES NC1=NC2=C(N=C(CNC3=CC=C(C(=O)N(C(=O)CCC(N)C(=O)[O-])[C@](C(=O)CCC(N)C(=O)[O-])(C(=O)OC(=O)CCC(N)C(=O)[O-])C(CC(=O)[O-])(C(=O)CCC(N)C(=O)[O-])C(=O)CCC(N)C(=O)[O-])C=C3)CN2)C([O-])=N1

The same reaction in each source database:
- BiGG 6DHFtl (6-glutamyl-DHF transport, lysosomal): Haxglutamyl folate (DHF) [lysosome] = Haxglutamyl folate (DHF) [cytosol]
- BiGG 6DHFtm (6-glutamyl-DHF transport,m mitochondrial): Haxglutamyl folate (DHF) [cytosol] = Haxglutamyl folate (DHF) [mitochondrion]
- BiGG EX_6dhf_e (Haxglutamyl folate (DHF) exchange): Haxglutamyl folate (DHF) [model boundary] = Haxglutamyl folate (DHF) [extracellular]
